MNXR188434: methylmalonyl-CoA mutase

Reaction: succinyl-CoA = methylmalonyl-CoA
Mass and charge balanced.
Compounds:
- succinyl-CoA (MNXM1104774; chebi:57292), C25H35N7O19P3S, charge -5, SMILES CC(C)(COP(=O)([O-])OP(=O)([O-])OC[C@H]1O[C@@H](N2C=NC3=C2N=CN=C3N)[C@H](O)[C@@H]1OP(=O)([O-])[O-])[C@@H](O)C(=O)NCCC(=O)NCCSC(=O)CCC(=O)[O-]
- methylmalonyl-CoA (MNXM1107905; chebi:59916), C25H35N7O19P3S, charge -5, SMILES CC(C(=O)[O-])C(=O)SCCNC(=O)CCNC(=O)[C@H](O)C(C)(C)COP(=O)([O-])OP(=O)([O-])OC[C@H]1O[C@@H](N2C=NC3=C2N=CN=C3N)[C@H](O)[C@@H]1OP(=O)([O-])[O-]
EC numbers: 5.4.99.2 (methylmalonyl-CoA mutase)

The same reaction in each source database:
- SABIO-RK 10453: 2-Methylmalonyl-CoA = Succinyl-CoA
